UvrABC system protein A (uvrA, b4058, UniProt P0A698)

Organism: Escherichia coli K-12 MG1655
General function: SOS response
Specific function: The UvrABC repair system catalyzes the recognition and processing of DNA lesions. UvrA is an ATPase and a DNA-binding protein. A damage recognition complex composed of 2 UvrA and 2 UvrB subunits scans DNA for abnormalities. When the presence of a lesion has been verified by UvrB, the UvrA molecules dissociate.

Gene Ontology
Function: ATP binding; ATPase activity; cytoplasm; DNA binding; DNA repair; excinuclease ABC activity; excinuclease repair complex; nucleotide-excision repair; SOS response; zinc ion binding